Reaction: H2O + 5'-Cinnamic acid-floxuridin <-> Cinnamic acid + 5-Fluorodeoxyuridine (SABIO-RK)
MetaNetX Reaction: MNXR131329

Sus scrofa: carboxylesterase (EC 3.1.1.1), Q29550. Source: Nucleoside ester prodrug substrate specificity of liver carboxylesterase (PMID 16223870).
  H2O + 5'-Cinnamic acid-floxuridin => Cinnamic acid + 5-Fluorodeoxyuridine; tissue liver; pH 7.4, 37 °C; kcat/Km(5'-Cinnamic acid-floxuridin) 2193 M^-1 s^-1, Km(5'-Cinnamic acid-floxuridin) 0.00063 ± 7e-05 M, kcat 1.375 ± 0.04 s^-1, concentration(unknown compound) 0.011 mg/ml, concentration(5'-Cinnamic acid-floxuridin) 0.0002 to 0.0004 M, Vmax 6.667e-05 ± 2e-06 mol s^-1 g^-1